aldehyde oxidase
Rhea reaction RHEA:22520

Enzyme classification: EC 1.2.3.1, aldehyde oxidase
Equation: all-trans-retinal + O2 + H2O = all-trans-retinoate + H2O2 + H(+)
Participants:
- all-trans-retinal: CHEBI:17898; formula C20H28O, charge 0; SMILES CC1=C(/C=C/C(C)=C/C=C/C(C)=C/C=O)C(C)(C)CCC1
- O2 [dioxygen]: CHEBI:15379; formula O2, charge 0; SMILES O=O
- H2O [water]: CHEBI:15377; formula H2O, charge 0; SMILES O
- all-trans-retinoate: CHEBI:35291; formula C20H27O2, charge -1; SMILES CC1=C(/C=C/C(C)=C/C=C/C(C)=C/C(=O)[O-])C(C)(C)CCC1
- H2O2 [hydrogen peroxide]: CHEBI:16240; formula H2O2, charge 0; SMILES OO
- H(+) [hydron]: CHEBI:15378; formula H, charge 1; SMILES [H+]
Reaction SMILES (left to right): [H]C(=O)/C=C(C)/C=C/C=C(C)/C=C/C1=C(C)CCCC1(C)C.O=O.[H]O[H]>>CC1=C(/C=C/C(C)=C/C=C/C(C)=C/C(=O)[O-])C(C)(C)CCC1.[H]OO[H].[H+]
Status: approved, chemically balanced.
Gene Ontology function: GO:0004031 aldehyde oxidase activity
Cross-references: MetaCyc RXN-13681; KEGG R02125
Specific form of: retinal + O2 + H2O = retinoate + H2O2 + H(+) (RHEA:56736)

Enzymes curated in Swiss-Prot (16 proteins, 7 organisms):
- Mus musculus (Mouse): Aox3, Aldehyde oxidase 3 (G3X982; physiological direction left-to-right; experimental; PMID:18981221); Aox1, Aldehyde oxidase 1 (O54754; physiological direction left-to-right; experimental; PMID:10190983, PMID:19401776); Aox4, Aldehyde oxidase 4 (Q3TYQ9; physiological direction left-to-right; experimental; PMID:18981221); Aox2, Aldehyde oxidase 2 (Q5SGK3; physiological direction left-to-right; experimental; PMID:15383531)
- Oryctolagus cuniculus (Rabbit): AOX1, Aldehyde oxidase 1 (P80456; physiological direction left-to-right; experimental; PMID:10190983, PMID:8305467)
- Bos taurus (Bovine): AOX1, Aldehyde oxidase 1 (P48034; physiological direction left-to-right; by similarity)
- Cavia porcellus (Guinea pig): AOX1, Aldehyde oxidase 1 (H9TB17; physiological direction left-to-right; by similarity); AOX4, Aldehyde oxidase 4 (H9TB18; physiological direction left-to-right; by similarity); AOX2, Aldehyde oxidase 2 (H9TB19; physiological direction left-to-right; by similarity)
- Homo sapiens (Human): AOX1, Aldehyde oxidase (Q06278; physiological direction left-to-right; by similarity)
- Macaca fascicularis (Crab-eating macaque) (Cynomolgus monkey): AOX2, Aldehyde oxidase 2 (C4NYZ3; physiological direction left-to-right; by similarity); AOX1, Aldehyde oxidase 1 (Q5FB27; physiological direction left-to-right; by similarity)
- Rattus norvegicus (Rat): Aox2, Aldehyde oxidase 2 (Q5QE78; physiological direction left-to-right; by similarity); Aox4, Aldehyde oxidase 4 (Q5QE79; physiological direction left-to-right; by similarity); Aox3, Aldehyde oxidase 3 (Q5QE80; physiological direction left-to-right; by similarity); Aox1, Aldehyde oxidase 1 (Q9Z0U5; physiological direction left-to-right; by similarity)

Literature: PMID:18981221, PMID:8262244, PMID:10190983
